probable chemotaxis transducer (PA4290)

Organism: Pseudomonas aeruginosa PAO1
Location: Cytoplasmic Membrane
General function: signal transduction
Specific function: signal transducer activity